Type: synthetic organic

Targets:
- D2 receptor [DRD2] (antagonist; pKd 10.9; human; PMID 14535946)
- D3 receptor [DRD3] (antagonist; pKd 10.3; human; PMID 14535946)

Ligand: [3H]nemonapride